m7G(5')pppR-RNA (cpd12082) in ModelSEED biochemistry

formula C26H37N5O29P5R3, charge -4, mass 1041.0

Synonyms: 5'-(N7-Methyl 5'-triphosphoguanosine)-(purine-ribonucleotide)-[mRNA]; 5'-(N7-Methyl 5'-triphosphoguanosine)-[mRNA]; m7G(5')pppPur-mRNA; m7G(5')pppR-mRNA; mRNA containing an N7-methylguanine cap

KEGG C02339

Formed in:
- S-Adenosyl-L-methionine + G(5')pppR-RNA <=> S-Adenosyl-homocysteine + m7G(5')pppR-RNA (rxn06490, EC 2.1.1.56)
Consumed in:
- S-Adenosyl-L-methionine + m7G(5')pppR-RNA <=> S-Adenosyl-homocysteine + H+ + m7G(5')pppRm-RNA (mRNA containing a 2'-O-methylpurine cap) (rxn06531, EC 2.1.1.57)